# LPAR3
Type: protein
Organism: Homo sapiens
Identifier: Q9UBY5
Protein name: Lysophosphatidic acid receptor 3

Targets:
- LPAR3 up-regulates GNA12 by binding. PMID 15856019, PMID 22863277
- LPAR3 up-regulates GNA13 by binding. PMID 15856019, PMID 22863277
- LPAR3 up-regulates the activity of GNA14 by binding. PMID 31160049
- LPAR3 up-regulates the activity of GNA15 by binding. PMID 31160049
- LPAR3 up-regulates GNAI1 by binding. PMID 11093753
- LPAR3 up-regulates the activity of GNAI1 by binding. PMID 31160049
- LPAR3 up-regulates the activity of GNAI3 by binding. PMID 31160049
- LPAR3 up-regulates the activity of GNAL by binding. PMID 31160049
- LPAR3 up-regulates the activity of GNAO1 by binding. PMID 31160049
- LPAR3 up-regulates the activity of GNAQ by binding. PMID 31160049
- LPAR3 up-regulates GNAQ by binding. PMID 12531543
- LPAR3 up-regulates the activity of GNAZ by binding. PMID 31160049